deoxynivalenol (part 3 of 3)
Homo sapiens, Comparative Toxicogenomics Database, MeSH C007262

- deoxynivalenol affects the reaction [Zearalenone results in decreased cell growth], in Caco-2 Cells (PMID 30668976)
- [deoxynivalenol co-treated with Zearalenone] affects the reaction [Aflatoxin B1 results in decreased cell growth], in Caco-2 Cells (PMID 30668976)
- deoxynivalenol promotes the reaction [Aflatoxin B1 results in decreased cell growth], in Caco-2 Cells (PMID 30668976)
- deoxynivalenol results in decreased cell growth, in U937 Cells (PMID 18636399)
- deoxynivalenol results in decreased cell growth, in Caco-2 Cells (PMID 30668976)
- Zearalenone affects the reaction [deoxynivalenol results in decreased cell growth], in Caco-2 Cells (PMID 30668976)
- [Zearalenone co-treated with Aflatoxin B1] affects the reaction [deoxynivalenol results in decreased cell growth], in Caco-2 Cells (PMID 30668976)
- deoxynivalenol results in decreased cell redox homeostasis, in Hep G2 Cells (PMID 37419272)
- Resveratrol inhibits the reaction [deoxynivalenol results in decreased cell redox homeostasis], in Hep G2 Cells (PMID 37419272)
- [Cadmium Chloride co-treated with deoxynivalenol] affects cellular calcium ion homeostasis, in HT29 Cells (PMID 33309878)
- deoxynivalenol affects cellular calcium ion homeostasis, in HT29 Cells (PMID 33309878)
- deoxynivalenol affects cellular iron ion homeostasis, in Hep G2 Cells (PMID 39983889)
- [deoxynivalenol affects cellular iron ion homeostasis] which results in increased abundance of Iron, in Hep G2 Cells (PMID 39983889)
- NNMT protein promotes the reaction [[deoxynivalenol affects cellular iron ion homeostasis] which results in increased abundance of Iron], in Hep G2 Cells (PMID 39983889)
- 2-(4-morpholinyl)-8-phenyl-4H-1-benzopyran-4-one promotes the reaction [deoxynivalenol results in decreased cellular metabolic process], in Prostate, Epithelial Cells, Cell Line, Transformed (PMID 34677630)
- benzoylcarbonyl-aspartyl-glutamyl-valyl-aspartyl-fluoromethyl ketone inhibits the reaction [deoxynivalenol results in decreased cellular metabolic process], in Hepatocytes, Cell Line (PMID 35925383)
- benzyloxycarbonylvalyl-alanyl-aspartyl fluoromethyl ketone inhibits the reaction [deoxynivalenol results in decreased cellular metabolic process], in Hepatocytes, Cell Line (PMID 35925383)
- [Cadmium Chloride co-treated with deoxynivalenol] affects cellular metabolic process, in HT29 Cells (PMID 33309878)
- cereulide promotes the reaction [deoxynivalenol results in decreased cellular metabolic process], in Caco-2 Cells (PMID 32065293)
- deoxynivalenol affects cellular metabolic process, in Chondrocytes, Cell Line (PMID 30251759)
- [deoxynivalenol co-treated with T-2 Toxin] affects cellular metabolic process, in Chondrocytes, Cell Line (PMID 30251759)
- deoxynivalenol promotes the reaction [cereulide results in decreased cellular metabolic process], in Caco-2 Cells (PMID 32065293)
- deoxynivalenol results in decreased cellular metabolic process, in Caco-2 Cells (PMID 32065293)
- deoxynivalenol results in decreased cellular metabolic process, in HT29 Cells (PMID 33309878)
- deoxynivalenol results in decreased cellular metabolic process, in Hep G2 Cells (PMID 35090964)
- deoxynivalenol results in decreased cellular metabolic process, in Prostate, Epithelial Cells, Cell Line, Transformed (PMID 34677630)
- deoxynivalenol results in decreased cellular metabolic process, in Hepatocytes, Cell Line (PMID 35925383)
- deoxynivalenol results in decreased cellular metabolic process, in Microglia, Cell Line, Transformed (PMID 21748807)
- deoxynivalenol results in decreased cellular metabolic process, in HaCaT Cells (PMID 37705238)
- deoxynivalenol results in decreased cellular metabolic process, in B-Lymphocytes, Cell Line, Tumor (PMID 38549690)
- GSDME protein promotes the reaction [deoxynivalenol results in decreased cellular metabolic process], in Hepatocytes, Cell Line (PMID 35925383)
- MIR221 mRNA inhibits the reaction [[Zearalenone co-treated with deoxynivalenol] results in decreased cellular metabolic process], in Hep G2 Cells (PMID 35090964)
- [Zearalenone co-treated with deoxynivalenol] results in decreased cellular metabolic process, in Hep G2 Cells (PMID 35090964)
- [[deoxynivalenol co-treated with 2-(4-morpholinyl)-8-phenyl-4H-1-benzopyran-4-one] results in increased detection of oxidative stress] which results in increased cellular response to DNA damage stimulus, in Prostate, Epithelial Cells, Cell Line, Transformed (PMID 34677630)
- [[[deoxynivalenol co-treated with 2-(4-morpholinyl)-8-phenyl-4H-1-benzopyran-4-one] results in increased detection of oxidative stress] which results in increased cellular response to DNA damage stimulus] which results in increased DNA catabolic process, in Prostate, Epithelial Cells, Cell Line, Transformed (PMID 34677630)
- [deoxynivalenol results in increased detection of oxidative stress] which results in increased cellular response to DNA damage stimulus, in Prostate, Epithelial Cells, Cell Line, Transformed (PMID 34677630)
- [[deoxynivalenol results in increased detection of oxidative stress] which results in increased cellular response to DNA damage stimulus] which results in increased DNA catabolic process, in Prostate, Epithelial Cells, Cell Line, Transformed (PMID 34677630)
- deoxynivalenol affects cellular response to mycotoxin, in Lymphocytes, Cells, Cultured (PMID 24355168)
- 2-(4-morpholinyl)-8-phenyl-4H-1-benzopyran-4-one promotes the reaction [[deoxynivalenol results in increased detection of oxidative stress] which results in increased abundance of Reactive Oxygen Species], in Prostate, Epithelial Cells, Cell Line, Transformed (PMID 34677630)
- deoxynivalenol results in increased detection of oxidative stress, in Prostate, Epithelial Cells, Cell Line, Transformed (PMID 34677630)
- [deoxynivalenol results in increased detection of oxidative stress] which results in increased abundance of Reactive Oxygen Species, in Prostate, Epithelial Cells, Cell Line, Transformed (PMID 34677630)
- [deoxynivalenol co-treated with 2-(4-morpholinyl)-8-phenyl-4H-1-benzopyran-4-one] results in increased DNA catabolic process, in Prostate, Epithelial Cells, Cell Line, Transformed (PMID 34677630)
- deoxynivalenol results in increased DNA catabolic process, in Prostate, Epithelial Cells, Cell Line, Transformed (PMID 34677630)
- 2-(4-morpholinyl)-8-phenyl-4H-1-benzopyran-4-one promotes the reaction [[deoxynivalenol affects mitotic cell cycle process] which results in decreased G0 to G1 transition], in Prostate, Epithelial Cells, Cell Line, Transformed (PMID 34677630)
- [deoxynivalenol affects mitotic cell cycle process] which results in decreased G0 to G1 transition, in Prostate, Epithelial Cells, Cell Line, Transformed (PMID 34677630)
- 2-(4-morpholinyl)-8-phenyl-4H-1-benzopyran-4-one promotes the reaction [[deoxynivalenol affects mitotic cell cycle process] which results in increased G2/M transition of mitotic cell cycle], in Prostate, Epithelial Cells, Cell Line, Transformed (PMID 34677630)
- [deoxynivalenol affects mitotic cell cycle process] which results in increased G2/M transition of mitotic cell cycle, in Prostate, Epithelial Cells, Cell Line, Transformed (PMID 34677630)
- deoxynivalenol results in decreased glutathione biosynthetic process, in U937 Cells (PMID 18636399)
- [leontopodic acid co-treated with deoxynivalenol] results in decreased glutathione biosynthetic process, in U937 Cells (PMID 18636399)
- deoxynivalenol analog results in increased glutathione metabolic process, in Hep G2 Cells (PMID 30244016)
- [deoxynivalenol analog results in increased glutathione metabolic process] which results in increased abundance of Glutathione, in Hep G2 Cells (PMID 30244016)
- [deoxynivalenol analog results in increased glutathione metabolic process] which results in increased abundance of Glutathione Disulfide, in Hep G2 Cells (PMID 30244016)
- deoxynivalenol results in increased glutathione metabolic process, in Hep G2 Cells (PMID 30244016)
- [deoxynivalenol results in increased glutathione metabolic process] which results in increased abundance of Glutathione, in Hep G2 Cells (PMID 30244016)
- [deoxynivalenol results in increased glutathione metabolic process] which results in increased abundance of Glutathione Disulfide, in Hep G2 Cells (PMID 30244016)
- deoxynivalenol results in increased glutathione peroxidase activity, in U937 Cells (PMID 18636399)
- [Zearalenone co-treated with deoxynivalenol] results in increased glutathione peroxidase activity, in Hep G2 Cells (PMID 35090964)
- [Zearalenone co-treated with deoxynivalenol] results in increased inflammatory response, in Hep G2 Cells (PMID 35090964)
- deoxynivalenol results in increased iron import into cell, in Hep G2 Cells (PMID 37419272)
- Resveratrol inhibits the reaction [deoxynivalenol results in increased iron import into cell], in Hep G2 Cells (PMID 37419272)
- deoxynivalenol results in increased lipid oxidation, in Hep G2 Cells (PMID 39983889)
- [deoxynivalenol results in increased lipid oxidation] which results in increased abundance of Lipid Peroxides, in Hep G2 Cells (PMID 39983889)
- NNMT protein promotes the reaction [[deoxynivalenol results in increased lipid oxidation] which results in increased abundance of Lipid Peroxides], in Hep G2 Cells (PMID 39983889)
- ABCB1 protein inhibits the reaction [deoxynivalenol results in decreased lysosomal membrane organization], in Madin Darby Canine Kidney Cells (PMID 29174985)
- [deoxynivalenol affects regulation of mitochondrial membrane potential] which results in increased membrane depolarization, in HaCaT Cells, Mitochondria (PMID 37705238)
- deoxynivalenol results in increased membrane depolarization, in HaCaT Cells, Mitochondria (PMID 37705238)
- deoxynivalenol affects membrane lipid catabolic process, in Lymphocytes, Cells, Cultured (PMID 24355168)
- deoxynivalenol affects membrane organization, in Epidermis, Cell Line, Tumor, Cell Membrane (PMID 33890134)
- [2-(4-morpholinyl)-8-phenyl-4H-1-benzopyran-4-one co-treated with deoxynivalenol] results in increased mitochondrial depolarization, in Prostate, Epithelial Cells, Cell Line, Transformed, Mitochondria (PMID 34677630)
- 2-(4-morpholinyl)-8-phenyl-4H-1-benzopyran-4-one promotes the reaction [[deoxynivalenol affects mitotic cell cycle process] which results in increased mitotic S phase], in Prostate, Epithelial Cells, Cell Line, Transformed (PMID 34677630)
- deoxynivalenol affects mitotic cell cycle process, in Prostate, Epithelial Cells, Cell Line, Transformed (PMID 34677630)
- [deoxynivalenol affects mitotic cell cycle process] which results in increased mitotic S phase, in Prostate, Epithelial Cells, Cell Line, Transformed (PMID 34677630)
- Buthionine Sulfoximine promotes the reaction [deoxynivalenol analog results in increased negative regulation of cell population proliferation], in Hep G2 Cells (PMID 30244016)
- Buthionine Sulfoximine promotes the reaction [deoxynivalenol results in increased negative regulation of cell population proliferation], in Hep G2 Cells (PMID 30244016)
- deoxynivalenol analog results in increased negative regulation of cell population proliferation, in Hep G2 Cells (PMID 30244016)
- deoxynivalenol results in increased negative regulation of cell population proliferation, in Hep G2 Cells (PMID 30244016, 35314294, 37419272)
- deoxynivalenol results in increased negative regulation of cell population proliferation, in MCF-7 Cells (PMID 35588983)
- deoxynivalenol results in increased negative regulation of cell population proliferation, in Mammary Glands, Human, Cell Line, Tumor (PMID 35588983)
- Resveratrol inhibits the reaction [deoxynivalenol results in increased negative regulation of cell population proliferation], in Hep G2 Cells (PMID 37419272)
- deoxynivalenol affects negative regulation of DNA repair, in Lymphocytes, Cells, Cultured (PMID 24355168)
- ATF3 protein affects the reaction [deoxynivalenol results in increased negative regulation of mitotic cell cycle], in Hep G2 Cells (PMID 30286430)
- deoxynivalenol results in increased negative regulation of mitotic cell cycle, in Stomach, Epithelial Cells, Cell Line (PMID 30169763)
- deoxynivalenol results in increased negative regulation of mitotic cell cycle, in Hep G2 Cells (PMID 30286430)
- EGR1 protein affects the reaction [deoxynivalenol results in increased negative regulation of mitotic cell cycle], in Hep G2 Cells (PMID 30286430)
- [15-acetyldeoxynivalenol co-treated with 3-acetyldeoxynivalenol co-treated with deoxynivalenol co-treated with zearalenol co-treated with Zearalenone] results in increased nuclear estrogen receptor activity (PMID 27481073)
- deoxynivalenol results in increased pore-forming activity, in Hepatocytes, Cell Line, Cell Membrane (PMID 35925383)
- [deoxynivalenol co-treated with enniatins] results in decreased positive regulation of apoptotic process, in Caco-2 Cells (PMID 39153657)
- deoxynivalenol results in increased positive regulation of apoptotic process, in Stomach, Epithelial Cells, Cell Line (PMID 30169763)
- deoxynivalenol results in increased positive regulation of apoptotic process, in Caco-2 Cells (PMID 39153657)
- enniatins inhibits the reaction [deoxynivalenol results in increased positive regulation of apoptotic process], in Caco-2 Cells (PMID 39153657)
- pyrazolanthrone inhibits the reaction [deoxynivalenol results in increased positive regulation of apoptotic process], in Stomach, Epithelial Cells, Cell Line (PMID 30169763)
- deoxynivalenol affects positive regulation of cell death, in Lymphocytes, Cells, Cultured (PMID 24355168)
- deoxynivalenol promotes the reaction [Zearalenone results in decreased positive regulation of cell death], in Liver, Cell Line, Tumor (PMID 28935499)
- deoxynivalenol results in increased positive regulation of cell death, in Monocytes, Cell Line, Tumor (PMID 28013001)
- deoxynivalenol results in increased positive regulation of cell death, in Hepatocytes, Cell Line (PMID 28865950)
- deoxynivalenol results in increased positive regulation of cell death, in Stomach, Epithelial Cells, Cell Line (PMID 30169763)
- [deoxynivalenol results in increased susceptibility to fumonisin B1] which results in decreased positive regulation of cell death, in Liver, Cell Line, Tumor (PMID 28935499)
- [deoxynivalenol results in increased susceptibility to moniliformin] which results in decreased positive regulation of cell death, in Liver, Cell Line, Tumor (PMID 28935499)
- deoxynivalenol inhibits the reaction [Estradiol results in increased positive regulation of cell population proliferation], in MCF-7 Cells (PMID 35588983)
- deoxynivalenol results in decreased positive regulation of cell population proliferation, in Liver, Cell Line, Tumor (PMID 28935499)
- fumonisin B1 promotes the reaction [deoxynivalenol results in decreased positive regulation of cell population proliferation], in Liver, Cell Line, Tumor (PMID 28935499)
- moniliformin promotes the reaction [deoxynivalenol results in decreased positive regulation of cell population proliferation], in Liver, Cell Line, Tumor (PMID 28935499)
- Zearalenone promotes the reaction [deoxynivalenol results in decreased positive regulation of cell population proliferation], in Liver, Cell Line, Tumor (PMID 28935499)
- deoxynivalenol results in increased positive regulation of ferroptosis, in Hep G2 Cells (PMID 37419272)
- GPX4 protein promotes the reaction [Resveratrol inhibits the reaction [deoxynivalenol results in increased positive regulation of ferroptosis]], in Hep G2 Cells (PMID 37419272)
- Resveratrol inhibits the reaction [deoxynivalenol results in increased positive regulation of ferroptosis], in Hep G2 Cells (PMID 37419272)
- SLC7A11 protein promotes the reaction [Resveratrol inhibits the reaction [deoxynivalenol results in increased positive regulation of ferroptosis]], in Hep G2 Cells (PMID 37419272)
- deoxynivalenol results in increased positive regulation of inflammatory response, in Hep G2 Cells (PMID 35314294)
- [[deoxynivalenol results in increased abundance of Reactive Oxygen Species] which results in increased positive regulation of JNK cascade] which results in increased localization of FOXO3A protein, in Stomach, Epithelial Cells, Cell Line (PMID 30169763)
- deoxynivalenol results in increased positive regulation of JNK cascade, in Stomach, Epithelial Cells, Cell Line (PMID 30169763)
- deoxynivalenol results in increased positive regulation of lipid catabolic process, in Hep G2 Cells (PMID 37419272)
- Resveratrol inhibits the reaction [deoxynivalenol results in increased positive regulation of lipid catabolic process], in Hep G2 Cells (PMID 37419272)
- deoxynivalenol promotes the reaction [[[Lipopolysaccharides co-treated with IFNG protein] results in increased positive regulation of macrophage activation] which results in increased activity of RELA protein], in THP-1 Cells (PMID 39725263)
- deoxynivalenol results in decreased positive regulation of mitochondrial ATP synthesis coupled electron transport, in Monocytes, Cell Line, Tumor (PMID 28013001)
- [deoxynivalenol co-treated with enniatins] results in decreased positive regulation of reactive oxygen species biosynthetic process, in Caco-2 Cells (PMID 39153657)
- deoxynivalenol results in increased positive regulation of reactive oxygen species biosynthetic process, in Monocytes, Cell Line, Tumor (PMID 28013001)
- deoxynivalenol results in increased positive regulation of reactive oxygen species biosynthetic process, in Stomach, Epithelial Cells, Cell Line (PMID 30169763)
- deoxynivalenol results in increased positive regulation of reactive oxygen species biosynthetic process, in Hep G2 Cells (PMID 37419272, 39147090)
- deoxynivalenol results in increased positive regulation of reactive oxygen species biosynthetic process, in Caco-2 Cells (PMID 39153657)
- enniatins inhibits the reaction [deoxynivalenol results in increased positive regulation of reactive oxygen species biosynthetic process], in Caco-2 Cells (PMID 39153657)
- Resveratrol inhibits the reaction [deoxynivalenol results in increased positive regulation of reactive oxygen species biosynthetic process], in Hep G2 Cells (PMID 37419272)
- benzoylcarbonyl-aspartyl-glutamyl-valyl-aspartyl-fluoromethyl ketone inhibits the reaction [deoxynivalenol results in increased pyroptosis], in Hepatocytes, Cell Line (PMID 35925383)
- benzyloxycarbonylvalyl-alanyl-aspartyl fluoromethyl ketone inhibits the reaction [deoxynivalenol results in increased pyroptosis], in Hepatocytes, Cell Line (PMID 35925383)
- deoxynivalenol results in increased pyroptosis, in Hepatocytes, Cell Line (PMID 35925383)
- GSDME protein promotes the reaction [deoxynivalenol results in increased pyroptosis], in Hepatocytes, Cell Line (PMID 35925383)
- deoxynivalenol results in increased reactive oxygen species biosynthetic process, in U937 Cells (PMID 18636399)
- leontopodic acid inhibits the reaction [deoxynivalenol results in increased reactive oxygen species biosynthetic process], in U937 Cells (PMID 18636399)
- [Cadmium Chloride co-treated with deoxynivalenol] affects reactive oxygen species metabolic process, in HT29 Cells (PMID 33309878)
- [[Cadmium Chloride co-treated with deoxynivalenol] affects reactive oxygen species metabolic process] which results in increased abundance of Reactive Oxygen Species, in HT29 Cells (PMID 33309878)
- deoxynivalenol affects reactive oxygen species metabolic process, in HT29 Cells (PMID 33309878)
- deoxynivalenol affects reactive oxygen species metabolic process, in HaCaT Cells, Intracellular Space (PMID 37705238)
- [deoxynivalenol affects reactive oxygen species metabolic process] which results in increased abundance of Reactive Oxygen Species, in HT29 Cells (PMID 33309878)
- [deoxynivalenol affects reactive oxygen species metabolic process] which results in increased abundance of Reactive Oxygen Species, in HaCaT Cells, Intracellular Space (PMID 37705238)
- MIR221 mRNA inhibits the reaction [[[Zearalenone co-treated with deoxynivalenol] affects reactive oxygen species metabolic process] which results in increased abundance of Reactive Oxygen Species], in Hep G2 Cells (PMID 35090964)
- [Zearalenone co-treated with deoxynivalenol] affects reactive oxygen species metabolic process, in Hep G2 Cells (PMID 35090964)
- [[Zearalenone co-treated with deoxynivalenol] affects reactive oxygen species metabolic process] which results in increased abundance of Reactive Oxygen Species, in Hep G2 Cells (PMID 35090964)
- [Cadmium Chloride co-treated with deoxynivalenol] affects regulation of mitochondrial membrane potential, in HT29 Cells, Mitochondria (PMID 33309878)
- deoxynivalenol affects regulation of mitochondrial membrane potential, in HaCaT Cells, Mitochondria (PMID 37705238)
- deoxynivalenol affects response to oxidative stress, in Lymphocytes, Cells, Cultured (PMID 24355168)
- deoxynivalenol results in increased response to oxidative stress, in HT29 Cells (PMID 20347963)
- deoxynivalenol results in increased response to oxidative stress, in Stomach, Epithelial Cells, Cell Line (PMID 30169763)
- Lutein inhibits the reaction [deoxynivalenol results in increased response to oxidative stress], in HT29 Cells (PMID 20347963)
- deoxynivalenol results in decreased superoxide dismutase activity, in HaCaT Cells (PMID 37705238)
- [Zearalenone co-treated with deoxynivalenol] results in decreased superoxide dismutase activity, in Hep G2 Cells (PMID 35090964)
- deoxynivalenol results in decreased translation, in Caco-2 Cells (PMID 37315771)
- deoxynivalenol affects transport, in Caco-2 Cells (PMID 37315771)
- [deoxynivalenol affects transport] which results in decreased transport of Taurocholic Acid, in Caco-2 Cells (PMID 37315771)
- deoxynivalenol metabolite results in decreased wound healing, spreading of cells, in Caco-2 Cells (PMID 30854615)
